Reactions recorded in HMDB (Homo sapiens)

[3-(3,4-dihydroxyphenyl)-1-hydroxyprop-2-en-1-ylidene][(6-{[2-(3,4-dihydroxyphenyl)-7-hydroxy-5-oxo-5H-chromen-3-yl]oxy}-3,4,5-trihydroxyoxan-2-yl)methyl]oxidanium = 3-{[6-({[(2E)-3-{4-[(6-carboxy-3,4,5-trihydroxyoxan-2-yl)oxy]-3-hydroxyphenyl}prop-2-enoyl]oxy}methyl)-3,4,5-trihydroxyoxan-2-yl]oxy}-2-(3,4-dihydroxyphenyl)-5,7-dihydroxy-1λ⁴-chromen-1-ylium
[3-(3,4-dihydroxyphenyl)-1-hydroxyprop-2-en-1-ylidene][(6-{[2-(3,4-dihydroxyphenyl)-7-hydroxy-5-oxo-5H-chromen-3-yl]oxy}-3,4,5-trihydroxyoxan-2-yl)methyl]oxidanium = (3-{3-[(6-carboxy-3,4,5-trihydroxyoxan-2-yl)oxy]-4-hydroxyphenyl}-1-hydroxyprop-2-en-1-ylidene)[(6-{[2-(3,4-dihydroxyphenyl)-7-hydroxy-5-oxo-5H-chromen-3-yl]oxy}-3,4,5-trihydroxyoxan-2-yl)methyl]oxidanium
[3-(3,4-dihydroxyphenyl)-1-hydroxyprop-2-en-1-ylidene][(6-{[2-(3,4-dihydroxyphenyl)-7-hydroxy-5-oxo-5H-chromen-3-yl]oxy}-3,4,5-trihydroxyoxan-2-yl)methyl]oxidanium = [3-(3,4-dihydroxyphenyl)-1-hydroxyprop-2-en-1-ylidene][(3,4,5-trihydroxy-6-{[7-hydroxy-2-(4-hydroxy-3-methoxyphenyl)-5-oxo-5H-chromen-3-yl]oxy}oxan-2-yl)methyl]oxidanium
[3-(3,4-dihydroxyphenyl)-1-hydroxyprop-2-en-1-ylidene][(6-{[2-(3,4-dihydroxyphenyl)-7-hydroxy-5-oxo-5H-chromen-3-yl]oxy}-3,4,5-trihydroxyoxan-2-yl)methyl]oxidanium = [(6-{[2-(3,4-dihydroxyphenyl)-7-hydroxy-5-oxo-5H-chromen-3-yl]oxy}-3,4,5-trihydroxyoxan-2-yl)methyl][1-hydroxy-3-(4-hydroxy-3-methoxyphenyl)prop-2-en-1-ylidene]oxidanium
2-(3,4-dihydroxyphenyl)-3,7-dihydroxy-5-{[3,4,5-trihydroxy-6-(hydroxymethyl)oxan-2-yl]oxy}-1λ⁴-chromen-1-ylium = 2-{4-[(6-carboxy-3,4,5-trihydroxyoxan-2-yl)oxy]-3-hydroxyphenyl}-3,7-dihydroxy-5-{[3,4,5-trihydroxy-6-(hydroxymethyl)oxan-2-yl]oxy}-1λ⁴-chromen-1-ylium
2-(3,4-dihydroxyphenyl)-3,7-dihydroxy-5-{[3,4,5-trihydroxy-6-(hydroxymethyl)oxan-2-yl]oxy}-1λ⁴-chromen-1-ylium = 2-{3-[(6-carboxy-3,4,5-trihydroxyoxan-2-yl)oxy]-4-hydroxyphenyl}-3,7-dihydroxy-5-{[3,4,5-trihydroxy-6-(hydroxymethyl)oxan-2-yl]oxy}-1λ⁴-chromen-1-ylium
2-(3,4-dihydroxyphenyl)-3,7-dihydroxy-5-{[3,4,5-trihydroxy-6-(hydroxymethyl)oxan-2-yl]oxy}-1λ⁴-chromen-1-ylium = 7-[(6-carboxy-3,4,5-trihydroxyoxan-2-yl)oxy]-2-(3,4-dihydroxyphenyl)-3-hydroxy-5-{[3,4,5-trihydroxy-6-(hydroxymethyl)oxan-2-yl]oxy}-1λ⁴-chromen-1-ylium
2-(3,4-dihydroxyphenyl)-3,7-dihydroxy-5-{[3,4,5-trihydroxy-6-(hydroxymethyl)oxan-2-yl]oxy}-1λ⁴-chromen-1-ylium = 3-[(6-carboxy-3,4,5-trihydroxyoxan-2-yl)oxy]-2-(3,4-dihydroxyphenyl)-7-hydroxy-5-{[3,4,5-trihydroxy-6-(hydroxymethyl)oxan-2-yl]oxy}-1λ⁴-chromen-1-ylium
2-(3,4-dihydroxyphenyl)-3,7-dihydroxy-5-{[3,4,5-trihydroxy-6-(hydroxymethyl)oxan-2-yl]oxy}-1λ⁴-chromen-1-ylium = 3,7-dihydroxy-2-(4-hydroxy-3-methoxyphenyl)-5-{[3,4,5-trihydroxy-6-(hydroxymethyl)oxan-2-yl]oxy}-1λ⁴-chromen-1-ylium
5-methoxy-4-(3-methylbut-2-en-1-yl)-8,17-dioxatetracyclo[8.7.0.0²,⁷.0¹¹,¹⁶]heptadeca-2(7),3,5,11(16),12,14-hexaene-13,14-diol = 3,4,5-trihydroxy-6-{[14-hydroxy-5-methoxy-4-(3-methylbut-2-en-1-yl)-8,17-dioxatetracyclo[8.7.0.0²,⁷.0¹¹,¹⁶]heptadeca-2(7),3,5,11,13,15-hexaen-13-yl]oxy}oxane-2-carboxylic acid
5-methoxy-4-(3-methylbut-2-en-1-yl)-8,17-dioxatetracyclo[8.7.0.0²,⁷.0¹¹,¹⁶]heptadeca-2(7),3,5,11(16),12,14-hexaene-13,14-diol = 3,4,5-trihydroxy-6-{[13-hydroxy-5-methoxy-4-(3-methylbut-2-en-1-yl)-8,17-dioxatetracyclo[8.7.0.0²,⁷.0¹¹,¹⁶]heptadeca-2(7),3,5,11,13,15-hexaen-14-yl]oxy}oxane-2-carboxylic acid
4-(3-methylbut-2-en-1-yl)-8,17-dioxatetracyclo[8.7.0.0²,⁷.0¹¹,¹⁶]heptadeca-2(7),3,5,11(16),12,14-hexaene-5,14-diol = 3,4,5-trihydroxy-6-{[5-hydroxy-4-(3-methylbut-2-en-1-yl)-8,17-dioxatetracyclo[8.7.0.0²,⁷.0¹¹,¹⁶]heptadeca-2(7),3,5,11(16),12,14-hexaen-14-yl]oxy}oxane-2-carboxylic acid
4-(3-methylbut-2-en-1-yl)-8,17-dioxatetracyclo[8.7.0.0²,⁷.0¹¹,¹⁶]heptadeca-2(7),3,5,11(16),12,14-hexaene-5,14-diol = 3,4,5-trihydroxy-6-{[14-hydroxy-4-(3-methylbut-2-en-1-yl)-8,17-dioxatetracyclo[8.7.0.0²,⁷.0¹¹,¹⁶]heptadeca-2(7),3,5,11(16),12,14-hexaen-5-yl]oxy}oxane-2-carboxylic acid
4-(4-hydroxy-3-methylbut-2-en-1-yl)-5-methoxy-8,17-dioxatetracyclo[8.7.0.0²,⁷.0¹¹,¹⁶]heptadeca-2(7),3,5,11(16),12,14-hexaen-14-ol = 3,4,5-trihydroxy-6-{[4-(4-hydroxy-3-methylbut-2-en-1-yl)-5-methoxy-8,17-dioxatetracyclo[8.7.0.0²,⁷.0¹¹,¹⁶]heptadeca-2(7),3,5,11(16),12,14-hexaen-14-yl]oxy}oxane-2-carboxylic acid
4-(4-hydroxy-3-methylbut-2-en-1-yl)-5-methoxy-8,17-dioxatetracyclo[8.7.0.0²,⁷.0¹¹,¹⁶]heptadeca-2(7),3,5,11(16),12,14-hexaen-14-ol = [(4-{14-hydroxy-5-methoxy-8,17-dioxatetracyclo[8.7.0.0²,⁷.0¹¹,¹⁶]heptadeca-2(7),3,5,11(16),12,14-hexaen-4-yl}-2-methylbut-2-en-1-yl)oxy]sulfonic acid
4-[(3,3-dimethyloxiran-2-yl)methyl]-5-methoxy-8,17-dioxatetracyclo[8.7.0.0²,⁷.0¹¹,¹⁶]heptadeca-2(7),3,5,11(16),12,14-hexaen-14-ol = 6-({4-[(3,3-dimethyloxiran-2-yl)methyl]-5-methoxy-8,17-dioxatetracyclo[8.7.0.0²,⁷.0¹¹,¹⁶]heptadeca-2(7),3,5,11(16),12,14-hexaen-14-yl}oxy)-3,4,5-trihydroxyoxane-2-carboxylic acid
5-methoxy-4-(3-methylbut-2-en-1-yl)-8,17-dioxatetracyclo[8.7.0.0²,⁷.0¹¹,¹⁶]heptadeca-2(7),3,5,11(16),12,14-hexaene-14,15-diol = 3,4,5-trihydroxy-6-{[14-hydroxy-5-methoxy-4-(3-methylbut-2-en-1-yl)-8,17-dioxatetracyclo[8.7.0.0²,⁷.0¹¹,¹⁶]heptadeca-2(7),3,5,11(16),12,14-hexaen-15-yl]oxy}oxane-2-carboxylic acid
5-methoxy-4-(3-methylbut-2-en-1-yl)-8,17-dioxatetracyclo[8.7.0.0²,⁷.0¹¹,¹⁶]heptadeca-2(7),3,5,11(16),12,14-hexaene-14,15-diol = 3,4,5-trihydroxy-6-{[15-hydroxy-5-methoxy-4-(3-methylbut-2-en-1-yl)-8,17-dioxatetracyclo[8.7.0.0²,⁷.0¹¹,¹⁶]heptadeca-2(7),3,5,11(16),12,14-hexaen-14-yl]oxy}oxane-2-carboxylic acid
5-methoxy-4-(3-methylbut-2-en-1-yl)-8,17-dioxatetracyclo[8.7.0.0²,⁷.0¹¹,¹⁶]heptadeca-2(7),3,5,11(16),12,14-hexaene-6,14-diol = 3,4,5-trihydroxy-6-{[14-hydroxy-5-methoxy-4-(3-methylbut-2-en-1-yl)-8,17-dioxatetracyclo[8.7.0.0²,⁷.0¹¹,¹⁶]heptadeca-2(7),3,5,11(16),12,14-hexaen-6-yl]oxy}oxane-2-carboxylic acid
5-methoxy-4-(3-methylbut-2-en-1-yl)-8,17-dioxatetracyclo[8.7.0.0²,⁷.0¹¹,¹⁶]heptadeca-2(7),3,5,11(16),12,14-hexaene-6,14-diol = 3,4,5-trihydroxy-6-{[6-hydroxy-5-methoxy-4-(3-methylbut-2-en-1-yl)-8,17-dioxatetracyclo[8.7.0.0²,⁷.0¹¹,¹⁶]heptadeca-2(7),3,5,11(16),12,14-hexaen-14-yl]oxy}oxane-2-carboxylic acid
5-methoxy-4-(3-methylbut-2-en-1-yl)-8,17-dioxatetracyclo[8.7.0.0²,⁷.0¹¹,¹⁶]heptadeca-2(7),3,5,11,13,15-hexaene-12,14-diol = 3,4,5-trihydroxy-6-{[14-hydroxy-5-methoxy-4-(3-methylbut-2-en-1-yl)-8,17-dioxatetracyclo[8.7.0.0²,⁷.0¹¹,¹⁶]heptadeca-2(7),3,5,11(16),12,14-hexaen-12-yl]oxy}oxane-2-carboxylic acid
5-methoxy-4-(3-methylbut-2-en-1-yl)-8,17-dioxatetracyclo[8.7.0.0²,⁷.0¹¹,¹⁶]heptadeca-2(7),3,5,11,13,15-hexaene-12,14-diol = 3,4,5-trihydroxy-6-{[12-hydroxy-5-methoxy-4-(3-methylbut-2-en-1-yl)-8,17-dioxatetracyclo[8.7.0.0²,⁷.0¹¹,¹⁶]heptadeca-2(7),3,5,11,13,15-hexaen-14-yl]oxy}oxane-2-carboxylic acid
5-methoxy-4-(3-methylbut-2-en-1-yl)-8,17-dioxatetracyclo[8.7.0.0²,⁷.0¹¹,¹⁶]heptadeca-2(7),3,5,11(16),12,14-hexaene-3,14-diol = 3,4,5-trihydroxy-6-{[14-hydroxy-5-methoxy-4-(3-methylbut-2-en-1-yl)-8,17-dioxatetracyclo[8.7.0.0²,⁷.0¹¹,¹⁶]heptadeca-2(7),3,5,11(16),12,14-hexaen-3-yl]oxy}oxane-2-carboxylic acid
5-methoxy-4-(3-methylbut-2-en-1-yl)-8,17-dioxatetracyclo[8.7.0.0²,⁷.0¹¹,¹⁶]heptadeca-2(7),3,5,11(16),12,14-hexaene-3,14-diol = 3,4,5-trihydroxy-6-{[3-hydroxy-5-methoxy-4-(3-methylbut-2-en-1-yl)-8,17-dioxatetracyclo[8.7.0.0²,⁷.0¹¹,¹⁶]heptadeca-2(7),3,5,11(16),12,14-hexaen-14-yl]oxy}oxane-2-carboxylic acid
2-{4-[(E)-2-(3,5-dihydroxyphenyl)ethenyl]-3-hydroxyphenoxy}-6-(hydroxymethyl)oxane-3,4,5-triol = 3,4,5-trihydroxy-6-{3-hydroxy-5-[(E)-2-(2-hydroxy-4-{[3,4,5-trihydroxy-6-(hydroxymethyl)oxan-2-yl]oxy}phenyl)ethenyl]phenoxy}oxane-2-carboxylic acid
2-{4-[(E)-2-(3,5-dihydroxyphenyl)ethenyl]-3-hydroxyphenoxy}-6-(hydroxymethyl)oxane-3,4,5-triol = 6-{2-[(E)-2-(3,5-dihydroxyphenyl)ethenyl]-5-{[3,4,5-trihydroxy-6-(hydroxymethyl)oxan-2-yl]oxy}phenoxy}-3,4,5-trihydroxyoxane-2-carboxylic acid
2-{3-[(E)-2-(2,4-dihydroxyphenyl)ethenyl]-5-hydroxyphenoxy}-6-(hydroxymethyl)oxane-3,4,5-triol = 6-{3-[(E)-2-(2,4-dihydroxyphenyl)ethenyl]-5-{[3,4,5-trihydroxy-6-(hydroxymethyl)oxan-2-yl]oxy}phenoxy}-3,4,5-trihydroxyoxane-2-carboxylic acid
2-{3-[(E)-2-(2,4-dihydroxyphenyl)ethenyl]-5-hydroxyphenoxy}-6-(hydroxymethyl)oxane-3,4,5-triol = 3,4,5-trihydroxy-6-{5-hydroxy-2-[(E)-2-(3-hydroxy-5-{[3,4,5-trihydroxy-6-(hydroxymethyl)oxan-2-yl]oxy}phenyl)ethenyl]phenoxy}oxane-2-carboxylic acid
2-{3-[(E)-2-(2,4-dihydroxyphenyl)ethenyl]-5-hydroxyphenoxy}-6-(hydroxymethyl)oxane-3,4,5-triol = 3,4,5-trihydroxy-6-{3-hydroxy-4-[(E)-2-(3-hydroxy-5-{[3,4,5-trihydroxy-6-(hydroxymethyl)oxan-2-yl]oxy}phenyl)ethenyl]phenoxy}oxane-2-carboxylic acid
2-[2,4-dihydroxy-3-(3-methylbut-2-en-1-yl)phenyl]-1-[2,4,6-trihydroxy-3-(3-methylbut-2-en-1-yl)phenyl]propan-1-one = 3,4,5-trihydroxy-6-[3-hydroxy-2-(3-methylbut-2-en-1-yl)-6-{1-oxo-1-[2,4,6-trihydroxy-3-(3-methylbut-2-en-1-yl)phenyl]propan-2-yl}phenoxy]oxane-2-carboxylic acid
2-[2,4-dihydroxy-3-(3-methylbut-2-en-1-yl)phenyl]-1-[2,4,6-trihydroxy-3-(3-methylbut-2-en-1-yl)phenyl]propan-1-one = 6-(2-{2-[2,4-dihydroxy-3-(3-methylbut-2-en-1-yl)phenyl]propanoyl}-3,5-dihydroxy-4-(3-methylbut-2-en-1-yl)phenoxy)-3,4,5-trihydroxyoxane-2-carboxylic acid
2-[2,4-dihydroxy-3-(3-methylbut-2-en-1-yl)phenyl]-1-[2,4,6-trihydroxy-3-(3-methylbut-2-en-1-yl)phenyl]propan-1-one = 6-(4-{2-[2,4-dihydroxy-3-(3-methylbut-2-en-1-yl)phenyl]propanoyl}-3,5-dihydroxy-2-(3-methylbut-2-en-1-yl)phenoxy)-3,4,5-trihydroxyoxane-2-carboxylic acid
2-[2,4-dihydroxy-3-(3-methylbut-2-en-1-yl)phenyl]-1-[2,4,6-trihydroxy-3-(3-methylbut-2-en-1-yl)phenyl]propan-1-one = 6-(2-{2-[2,4-dihydroxy-3-(3-methylbut-2-en-1-yl)phenyl]propanoyl}-3,5-dihydroxy-6-(3-methylbut-2-en-1-yl)phenoxy)-3,4,5-trihydroxyoxane-2-carboxylic acid
2-[2,4-dihydroxy-3-(3-methylbut-2-en-1-yl)phenyl]-1-[2,4,6-trihydroxy-3-(3-methylbut-2-en-1-yl)phenyl]propan-1-one = 3,4,5-trihydroxy-6-[3-hydroxy-2-(3-methylbut-2-en-1-yl)-4-{1-oxo-1-[2,4,6-trihydroxy-3-(3-methylbut-2-en-1-yl)phenyl]propan-2-yl}phenoxy]oxane-2-carboxylic acid
4,6-dihydroxy-2-(hydroxymethyl)-5-(3,4,5-trihydroxybenzoyloxy)oxan-3-yl 3,4,5-trihydroxybenzoate = 6-[5-({[4,6-dihydroxy-2-(hydroxymethyl)-5-(3,4,5-trihydroxybenzoyloxy)oxan-3-yl]oxy}carbonyl)-2,3-dihydroxyphenoxy]-3,4,5-trihydroxyoxane-2-carboxylic acid
4,6-dihydroxy-2-(hydroxymethyl)-5-(3,4,5-trihydroxybenzoyloxy)oxan-3-yl 3,4,5-trihydroxybenzoate = 6-[4-({[4,6-dihydroxy-2-(hydroxymethyl)-5-(3,4,5-trihydroxybenzoyloxy)oxan-3-yl]oxy}carbonyl)-2,6-dihydroxyphenoxy]-3,4,5-trihydroxyoxane-2-carboxylic acid
4,6-dihydroxy-2-(hydroxymethyl)-5-(3,4,5-trihydroxybenzoyloxy)oxan-3-yl 3,4,5-trihydroxybenzoate = 6-[5-({[2,4-dihydroxy-6-(hydroxymethyl)-5-(3,4,5-trihydroxybenzoyloxy)oxan-3-yl]oxy}carbonyl)-2,3-dihydroxyphenoxy]-3,4,5-trihydroxyoxane-2-carboxylic acid
4,6-dihydroxy-2-(hydroxymethyl)-5-(3,4,5-trihydroxybenzoyloxy)oxan-3-yl 3,4,5-trihydroxybenzoate = 6-[4-({[2,4-dihydroxy-6-(hydroxymethyl)-5-(3,4,5-trihydroxybenzoyloxy)oxan-3-yl]oxy}carbonyl)-2,6-dihydroxyphenoxy]-3,4,5-trihydroxyoxane-2-carboxylic acid
4,6-dihydroxy-2-(hydroxymethyl)-5-(3,4,5-trihydroxybenzoyloxy)oxan-3-yl 3,4,5-trihydroxybenzoate = [4-({[4,6-dihydroxy-2-(hydroxymethyl)-5-(3,4,5-trihydroxybenzoyloxy)oxan-3-yl]oxy}carbonyl)-2,6-dihydroxyphenyl]oxidanesulfonic acid
4,6-dihydroxy-2-(hydroxymethyl)-5-(3,4,5-trihydroxybenzoyloxy)oxan-3-yl 3,4,5-trihydroxybenzoate = [4-({[2,4-dihydroxy-6-(hydroxymethyl)-5-(3,4,5-trihydroxybenzoyloxy)oxan-3-yl]oxy}carbonyl)-2,6-dihydroxyphenyl]oxidanesulfonic acid
5-[3-(3-hydroxy-4-methoxyphenyl)oxiran-2-yl]benzene-1,3-diol = 2-amino-4-({1-[(carboxymethyl)-C-hydroxycarbonimidoyl]-2-{[1-(3,5-dihydroxyphenyl)-2-hydroxy-2-(3-hydroxy-4-methoxyphenyl)ethyl]sulfanyl}ethyl}-C-hydroxycarbonimidoyl)butanoic acid
5-[3-(3-hydroxy-4-methoxyphenyl)oxiran-2-yl]benzene-1,3-diol = 2-amino-4-({1-[(carboxymethyl)-C-hydroxycarbonimidoyl]-2-{[2-(3,5-dihydroxyphenyl)-2-hydroxy-1-(3-hydroxy-4-methoxyphenyl)ethyl]sulfanyl}ethyl}-C-hydroxycarbonimidoyl)butanoic acid
2-[7,8,9,12,13,14,17,18,19,25-decahydroxy-24-(hydroxymethyl)-4,22,27-trioxo-3,23,26-trioxahexacyclo[13.10.3.1²,⁶.0⁵,¹⁰.0¹¹,²⁸.0¹⁶,²¹]nonacosa-5(10),6,8,11,13,15(28),16,18,20-nonaen-29-yl]-3,4,5-trihydroxybenzoic acid = 2-[({2-[7,8,9,12,13,14,17,18,19,25-decahydroxy-24-(hydroxymethyl)-4,22,27-trioxo-3,23,26-trioxahexacyclo[13.10.3.1²,⁶.0⁵,¹⁰.0¹¹,²⁸.0¹⁶,²¹]nonacosa-5(10),6,8,11,13,15(28),16,18,20-nonaen-29-yl]-3,4,5-trihydroxyphenyl}(hydroxy)methylidene)amino]acetic acid
2-[7,8,9,12,13,14,17,18,19,25-decahydroxy-24-(hydroxymethyl)-4,22,27-trioxo-3,23,26-trioxahexacyclo[13.10.3.1²,⁶.0⁵,¹⁰.0¹¹,²⁸.0¹⁶,²¹]nonacosa-5(10),6,8,11,13,15(28),16,18,20-nonaen-29-yl]-3,4,5-trihydroxybenzoic acid = 2-{7,8,9,12,13,14,17,18,19,25-decahydroxy-4,22,27-trioxo-24-[(sulfooxy)methyl]-3,23,26-trioxahexacyclo[13.10.3.1²,⁶.0⁵,¹⁰.0¹¹,²⁸.0¹⁶,²¹]nonacosa-5(10),6,8,11,13,15(28),16,18,20-nonaen-29-yl}-3,4,5-trihydroxybenzoic acid
2-[7,8,9,12,13,14,17,18,19,25-decahydroxy-24-(hydroxymethyl)-4,22,27-trioxo-3,23,26-trioxahexacyclo[13.10.3.1²,⁶.0⁵,¹⁰.0¹¹,²⁸.0¹⁶,²¹]nonacosa-5(10),6,8,11,13,15(28),16,18,20-nonaen-29-yl]-3,4,5-trihydroxybenzoic acid = 3,4,5-trihydroxy-2-[7,8,9,12,13,14,17,18,19-nonahydroxy-24-(hydroxymethyl)-4,22,27-trioxo-25-(sulfooxy)-3,23,26-trioxahexacyclo[13.10.3.1²,⁶.0⁵,¹⁰.0¹¹,²⁸.0¹⁶,²¹]nonacosa-5(10),6,8,11,13,15(28),16,18,20-nonaen-29-yl]benzoic acid
3-[3,4-dihydroxy-5-(3-methylbut-2-en-1-yl)phenyl]-5,7-dihydroxy-8-(3-methylbut-2-en-1-yl)-3,4-dihydro-2H-1-benzopyran-4-one = 6-({3-[3,4-dihydroxy-5-(3-methylbut-2-en-1-yl)phenyl]-7-hydroxy-8-(3-methylbut-2-en-1-yl)-4-oxo-3,4-dihydro-2H-1-benzopyran-5-yl}oxy)-3,4,5-trihydroxyoxane-2-carboxylic acid
3-[3,4-dihydroxy-5-(3-methylbut-2-en-1-yl)phenyl]-5,7-dihydroxy-8-(3-methylbut-2-en-1-yl)-3,4-dihydro-2H-1-benzopyran-4-one = 6-({3-[3,4-dihydroxy-5-(3-methylbut-2-en-1-yl)phenyl]-5-hydroxy-8-(3-methylbut-2-en-1-yl)-4-oxo-3,4-dihydro-2H-1-benzopyran-7-yl}oxy)-3,4,5-trihydroxyoxane-2-carboxylic acid
3-[3,4-dihydroxy-5-(3-methylbut-2-en-1-yl)phenyl]-5,7-dihydroxy-8-(3-methylbut-2-en-1-yl)-3,4-dihydro-2H-1-benzopyran-4-one = 6-{4-[5,7-dihydroxy-8-(3-methylbut-2-en-1-yl)-4-oxo-3,4-dihydro-2H-1-benzopyran-3-yl]-2-hydroxy-6-(3-methylbut-2-en-1-yl)phenoxy}-3,4,5-trihydroxyoxane-2-carboxylic acid
3-[3,4-dihydroxy-5-(3-methylbut-2-en-1-yl)phenyl]-5,7-dihydroxy-8-(3-methylbut-2-en-1-yl)-3,4-dihydro-2H-1-benzopyran-4-one = 6-{5-[5,7-dihydroxy-8-(3-methylbut-2-en-1-yl)-4-oxo-3,4-dihydro-2H-1-benzopyran-3-yl]-2-hydroxy-3-(3-methylbut-2-en-1-yl)phenoxy}-3,4,5-trihydroxyoxane-2-carboxylic acid
3-[3,4-dihydroxy-5-(3-methylbut-2-en-1-yl)phenyl]-5,7-dihydroxy-8-(3-methylbut-2-en-1-yl)-3,4-dihydro-2H-1-benzopyran-4-one = {4-[5,7-dihydroxy-8-(3-methylbut-2-en-1-yl)-4-oxo-3,4-dihydro-2H-1-benzopyran-3-yl]-2-hydroxy-6-(3-methylbut-2-en-1-yl)phenyl}oxidanesulfonic acid
3-[3,4-dihydroxy-5-(3-methylbut-2-en-1-yl)phenyl]-5,7-dihydroxy-8-(3-methylbut-2-en-1-yl)-3,4-dihydro-2H-1-benzopyran-4-one = 5,7-dihydroxy-3-[3-hydroxy-4-methoxy-5-(3-methylbut-2-en-1-yl)phenyl]-8-(3-methylbut-2-en-1-yl)-3,4-dihydro-2H-1-benzopyran-4-one
2-[3,4-dihydroxy-5-(3-methylbut-2-en-1-yl)phenyl]-1-[2,4,6-trihydroxy-3-(3-methylbut-2-en-1-yl)phenyl]propan-1-one = 6-(2-{2-[3,4-dihydroxy-5-(3-methylbut-2-en-1-yl)phenyl]propanoyl}-3,5-dihydroxy-4-(3-methylbut-2-en-1-yl)phenoxy)-3,4,5-trihydroxyoxane-2-carboxylic acid
2-[3,4-dihydroxy-5-(3-methylbut-2-en-1-yl)phenyl]-1-[2,4,6-trihydroxy-3-(3-methylbut-2-en-1-yl)phenyl]propan-1-one = 6-(4-{2-[3,4-dihydroxy-5-(3-methylbut-2-en-1-yl)phenyl]propanoyl}-3,5-dihydroxy-2-(3-methylbut-2-en-1-yl)phenoxy)-3,4,5-trihydroxyoxane-2-carboxylic acid
2-[3,4-dihydroxy-5-(3-methylbut-2-en-1-yl)phenyl]-1-[2,4,6-trihydroxy-3-(3-methylbut-2-en-1-yl)phenyl]propan-1-one = 6-(2-{2-[3,4-dihydroxy-5-(3-methylbut-2-en-1-yl)phenyl]propanoyl}-3,5-dihydroxy-6-(3-methylbut-2-en-1-yl)phenoxy)-3,4,5-trihydroxyoxane-2-carboxylic acid
2-[3,4-dihydroxy-5-(3-methylbut-2-en-1-yl)phenyl]-1-[2,4,6-trihydroxy-3-(3-methylbut-2-en-1-yl)phenyl]propan-1-one = 3,4,5-trihydroxy-6-[2-hydroxy-6-(3-methylbut-2-en-1-yl)-4-{1-oxo-1-[2,4,6-trihydroxy-3-(3-methylbut-2-en-1-yl)phenyl]propan-2-yl}phenoxy]oxane-2-carboxylic acid
2-[3,4-dihydroxy-5-(3-methylbut-2-en-1-yl)phenyl]-1-[2,4,6-trihydroxy-3-(3-methylbut-2-en-1-yl)phenyl]propan-1-one = 3,4,5-trihydroxy-6-[2-hydroxy-3-(3-methylbut-2-en-1-yl)-5-{1-oxo-1-[2,4,6-trihydroxy-3-(3-methylbut-2-en-1-yl)phenyl]propan-2-yl}phenoxy]oxane-2-carboxylic acid
2-[3,4-dihydroxy-5-(3-methylbut-2-en-1-yl)phenyl]-1-[2,4,6-trihydroxy-3-(3-methylbut-2-en-1-yl)phenyl]propan-1-one = [2-hydroxy-6-(3-methylbut-2-en-1-yl)-4-{1-oxo-1-[2,4,6-trihydroxy-3-(3-methylbut-2-en-1-yl)phenyl]propan-2-yl}phenyl]oxidanesulfonic acid
2-[3,4-dihydroxy-5-(3-methylbut-2-en-1-yl)phenyl]-1-[2,4,6-trihydroxy-3-(3-methylbut-2-en-1-yl)phenyl]propan-1-one = 2-[3-hydroxy-4-methoxy-5-(3-methylbut-2-en-1-yl)phenyl]-1-[2,4,6-trihydroxy-3-(3-methylbut-2-en-1-yl)phenyl]propan-1-one
11-hydroxy-7-(4-hydroxy-3,5-dimethoxyphenyl)-3-(4-hydroxyphenyl)-6-{[3,4,5-trihydroxy-6-(hydroxymethyl)oxan-2-yl]oxy}-2λ⁴,8-dioxatricyclo[7.3.1.0⁵,¹³]trideca-1(13),2,4,6,9,11-hexaen-2-ylium = 11-[(6-carboxy-3,4,5-trihydroxyoxan-2-yl)oxy]-7-(4-hydroxy-3,5-dimethoxyphenyl)-3-(4-hydroxyphenyl)-6-{[3,4,5-trihydroxy-6-(hydroxymethyl)oxan-2-yl]oxy}-2λ⁴,8-dioxatricyclo[7.3.1.0⁵,¹³]trideca-1(13),2,4,6,9,11-hexaen-2-ylium
11-hydroxy-7-(4-hydroxy-3,5-dimethoxyphenyl)-3-(4-hydroxyphenyl)-6-{[3,4,5-trihydroxy-6-(hydroxymethyl)oxan-2-yl]oxy}-2λ⁴,8-dioxatricyclo[7.3.1.0⁵,¹³]trideca-1(13),2,4,6,9,11-hexaen-2-ylium = (6-carboxy-3,4,5-trihydroxyoxan-2-yl)({4-[11-hydroxy-7-(4-hydroxy-3,5-dimethoxyphenyl)-6-{[3,4,5-trihydroxy-6-(hydroxymethyl)oxan-2-yl]oxy}-2,8-dioxatricyclo[7.3.1.0⁵,¹³]trideca-1(13),4,6,9,11-pentaen-3-ylidene]cyclohexa-2,5-dien-1-ylidene})oxidanium